Curated chemical-gene interactions, Comparative Toxicogenomics Database
Organism: Uraba lugens

Effects on cell and tissue processes:
- the compound results in increased olfactory behavior, in Sensilla, Olfactory Receptor Neurons (PMID 25937382)
- [the compound results in increased sensory perception of chemical stimulus] which results in increased positive regulation of neuronal action potential, in Sensilla, Olfactory Receptor Neurons (PMID 25937382)
- the compound results in increased sensory perception of chemical stimulus, in Sensilla, Olfactory Receptor Neurons (PMID 25937382)

Compound: germacrene D (MeSH C027259)
